MDH1 (malate dehydrogenase 1, NAD (soluble))
Signalling relations curated in SPIKE. Organism: Homo sapiens.

- Interacts with: DLG3 (Y2H) [PMID 16169070]; HSP90AB1 (Y2H) [PMID 16263121, 17145710]; MPP3 (IP) [PMID 16169070]